MNXR186995: reaction in the MetaNetX namespace

Reaction: a 1-linoleoyl 2-acyl-sn-glycerol 3-phosphate + 2 Reduced-ferredoxins + O2 = a 1-alpha-linolenoyl 2-acyl-sn-glycerol 3-phosphate + 2 Oxidized-ferredoxins + 2 H2O
Not balanced or not checked.
Compounds:
- a 1-linoleoyl 2-acyl-sn-glycerol 3-phosphate (MNXM147399; metacycM:1-Linoleoyl-L-Phosphatidate), C22H36O8P*, charge -2, SMILES [*]C(=O)O[C@H](COC(=O)CCCCCCC/C=C\C/C=C\CCCCC)COP(=O)([O-])[O-]
- Reduced-ferredoxins (MNXM681091; seedM:cpd28082), Fe2S2*8, charge 5, SMILES [*][*][Fe+2]1([*][*])S[Fe+3]([*][*])([*][*])S1
- O2 (MNXM735438; chebi:15379), O2, charge 0, SMILES O=O
- a 1-alpha-linolenoyl 2-acyl-sn-glycerol 3-phosphate (MNXM148703; metacycM:1-Alpha-Linolenoyl-L-Phosphatidate), C22H34O8P*, charge -2, SMILES [*]C(=O)O[C@H](COC(=O)CCCCCCC/C=C\C/C=C\C/C=C\CC)COP(=O)([O-])[O-]
- Oxidized-ferredoxins (MNXM588581; seedM:cpd27757), Fe2S2*8, charge 6, SMILES [*][*][Fe+3]1([*][*])S[Fe+3]([*][*])([*][*])S1
- H2O (WATER; mnx:WATER), H2O, charge 0, SMILES [H]O[H]

The same reaction in each source database:
- ModelSEED rxn46656: O2 + 2 H+ + 2 Reduced-ferredoxins + 1-Linoleoyl-L-Phosphatidate = 2 H2O + 2 Oxidized-ferredoxins + 1-Alpha-Linolenoyl-L-Phosphatidate
